ModelSEED model template for microbial. Each reaction is followed by the functional roles that bring it into a model.

H2O + Acetamide => NH3 + Acetate (rxn00231; conditional)
  requires: Aliphatic amidase amiE (EC 3.5.1.4)
ATP + NH3 + Undecaprenyl-diphospho-N-acetylmuramoyl-(N-acetylglucosamine)-L-alanyl-D-glutamyl-L-lysyl-D-alanyl-D-alanine => ADP + Phosphate + H+ + Undecaprenyl-diphospho-N-acetylmuramoyl-(N-acetylglucosamine)-L-alanyl-D-glutaminyl-L-lysyl-D-alanyl-D-alanine (rxn03406; conditional)
  requires: Glutamine synthetase type I (EC 6.3.1.2)
ATP + NH3 + Undecaprenyl-diphospho-N-acetylmuramoyl--N-acetylglucosamine-L-ala-D-glu-meso-2-6-diaminopimeloyl-D-ala-D-ala => ADP + Phosphate + H+ + Undecaprenyl-diphospho-N-acetylmuramoyl-(N-acetylglucosamine)-L-alanyl-D-glutaminyl-meso-2,6-diaminopimeloyl-D-alanyl-D-alanine (rxn03409; conditional)
  requires: Glutamine synthetase type I (EC 6.3.1.2)
H2O + Cyanate => Carbamate (rxn05063; conditional)
  requires: Cyanate hydratase (EC 4.2.1.104)
NH3 [outside] <=> NH3 [inside] (rxn05466; conditional)
  requires: Ammonium transporter
Quinol + 2 NO <=> H2O + Chinone + Nitrous oxide (rxn11932; conditional)
  requires: Nitric-oxide reductase (EC 1.7.99.7), quinol-dependent
NADH + H+ + Nitrous oxide => H2O + NAD + N2 (rxn11937; conditional)
  requires: Nitrous-oxide reductase (EC 1.7.99.6)
H2O + Allantoin <=> H+ + Allantoate (rxn01748; conditional)
  requires: Allantoinase (EC 3.5.2.5)
H+ [outside] + Nitrite [outside] <=> H+ [inside] + Nitrite [inside] (rxn05625; conditional)
  requires: formate/nitrite transporter family protein OR Nitrate/nitrite transporter OR Formate/nitrite family of transporters
H+ [outside] + Nitrate [outside] <=> H+ [inside] + Nitrate [inside] (rxn05627; conditional)
  requires: Nitrate/nitrite transporter
Urea [outside] <=> Urea [inside] (rxn05667; conditional)
  requires: Eukaryotic-type low-affinity urea transporter OR Urea channel UreI
H+ [outside] + Allantoin [outside] <=> H+ [inside] + Allantoin [inside] (rxn05682; conditional)
  requires: Cytosine/purine/uracil/thiamine/allantoin permease family protein OR Allantoin permease

These steps belong to the pathway Nitrogen Metabolism.